NOL9: innate immunity interactions
Curated in InnateDB. Organism: Homo sapiens.

- RNF2 (RING1B) physically associates with NOL9 (physical association). anti bait coimmunoprecipitation, epithelial cell, prostate gland, PMID 24457600